Pathway: pentose phosphate pathway
Organism: Saccharophagus degradans (strain 2-40 / ATCC 43961 / DSM 17024)

Class: Carbohydrate degradation

Sub-pathway: D-ribose 5-phosphate from D-ribulose 5-phosphate (non-oxidative stage)
Step 1 of 1: Ribose-5-phosphate isomerase A, gene rpiA (Sde_3387), UniProt Q21F87, EC 5.3.1.6
  aldehydo-D-ribose 5-phosphate = D-ribulose 5-phosphate [RHEA:14657]
  Function: Catalyzes the reversible conversion of ribose-5-phosphate to ribulose 5-phosphate.
  Evidence for the pathway: by sequence model
